Thiocysteine (cpd01347) in ModelSEED biochemistry

formula C3H7NO2S2, charge 0, mass 153.0; SMILES [NH3+][C@@H](CSS)C(=O)[O-]; InChIKey XBKONSCREBSMCS-REOHCLBHSA-N

Synonyms: (2R)-2-azaniumyl-3-disulfanylpropanoate; 3-disulfanyl-L-alanine; L-thiocysteine; S-Mercapto-L-cysteine; S-sulfanyl-L-cysteine

KEGG C01962; MetaCyc THIOCYSTEINE; ChEBI 58591; BiGG thcys

Formed in:
- H2O + L-Cystine <=> NH3 + Pyruvate + Thiocysteine (rxn01735, EC 4.4.1.1, 4.4.1.8)
- H2O + Cystine <=> NH3 + Pyruvate + Thiocysteine (rxn19350, EC 4.4.1.-, 4.4.1.35)
Consumed in:
- Thiocysteine + Dehydroalanine => Cystine (rxn42073)
- Thiocysteine + Dehydroalanine => L-Cystine (rxn53243)
- Thiocysteine + leinamycin biosynthesis intermediate 3 <=> leinamycin biosynthesis intermediate 4 (rxn58095)